Possible Homo sapiens genes, matched automatically to the figure's text: SSB, MIR421, ATM, ATR, BRCA1, H2AX, RAD51, BRCA2

Caption: An overview of roles of miRNAs as a regulator of DDR in response to radiation in cancers. When SSB or DSB occurs, DNA damage repair pathway is initiated. This pathway contains a cascade of components including sensors (MRN and PAPR-1), transducers (ATM and ATR) and effectors (DNA-PK, RAD51 and BRCA1/2), in order to achieve DNA damage repair through NHEJ and HR pathways. Multiple miRNAs play important roles in up-regulating or down-regulating these biological processes in cancer radiation response. ATM, ataxia telangiectasia mutated; ATR, ataxia telangiectasia and Rad3-related protein; DNA-PK, DNA-dependent protein kinase; DSB, double-strand breaks; HR, homologous recombination; IR, irradiation; MRN, MRE11/RAD50/NBS1; NHEJ, non-homologous end joining; PARP-1, Poly [ADP-ribose] polymerase 1; SSB, single-strand breaks. '⊣' indicates down-regulation and '⟶' indicates up-regulation.
Paper: Targeting MicroRNAs in Prostate Cancer Radiotherapy. Jie Ni, et al. Theranostics. 2017;7(13):3243-3259. PMC5595129, Figure 1
Pathway figure: An overview of roles of miRNAs as a regulator of DDR in response to radiation in cancers
